Autophagy regulators and functions associated with anti-aging effects
Agephagy – Adapting Autophagy for Health During Aging. Eleanor R. Stead, et al. Front Cell Dev Biol. 2019;7:308. PMC6892982, F1

Autophagy regulators and functions associated with anti-aging effects. Different cellular components can be degraded by either non-selective or selective autophagy. These forms of autophagy are regulated by PI3K, mTOR, and AMPK, as well as the transcription factors TFEB and FOXO, which are accountable for the transcription of many genes involved in the autophagy process. (A) The different steps of non-selective autophagy. Upon autophagy initiation, a phagophore is formed and expanded, thereby producing an autophagosome. The matured phagosome fuses with the lysosome, initiating degradation of the autophagosome’s inner membrane. Cellular components captured within are subsequently degraded and released into the cytoplasm. Autophagy occurs under basal conditions in the cell, but can be up-regulated during stress. The autophagy process is inefficient during aging. (B) A lifespan curve illustrating the positive effects of enhancing autophagy during aging to improve the recycling of different cellular components, extending lifespan and healthspan. Anti-aging effects of autophagy up-regulation have been demonstrated in several model organisms. It has been shown in a number of studies that the lifespan of long-lived mutants is (reduced upon down-regulation of autophagy. In addition, there are a few critical studies showing that up-regulation of autophagy by overexpression of one of the autophagy genes extends lifespan. (C) An illustrative diagram demonstrating the negative regulation of autophagy by PI3K/AKT and mTORC1, and the positive modulation of autophagy by AMPK via effects on the autophagy complexes ULK and VPS34. Phagophore expansion leads to the engulfment of various cellular components, such as ribosomes, protein aggregates and lipids, via selective as well as non-selective autophagy. In addition, autophagy plays an important role in the DNA damage response and the nuclear-associated genes, TFEB and FOXO, play important roles in regulating autophagy. (D) Defective mitochondria are cleared by the cell through mitophagy. This is the process whereby damaged depolarized mitochondria can be degraded by the PINK1-Parkin pathway, which is ubiquitin-dependent. In cells with healthy mitochondria, PINK1 is continuously degraded, while Parkin is in the cytoplasm. Upon stress, PINK1 is stabilized on the outer mitochondrial membrane, where it phosphorylates ubiquitin and E3 ubiquitin ligase Parkin. Once Parkin is recruited to the mitochondria, it then ubiquitinates some of the outer membrane mitochondrial proteins. These polyubiquitin K63-linked chains are phosphorylated, creating a degradative signal for autophagy. Receptor proteins involved in this pathway include NDP52 and TAX1BP1. These proteins recognize phosphorylated polyubiquitin chains and link damaged mitochondria to LC3-II. Another mechanism for mitochondrial degradation involves receptor-mediated autophagy by BNIP3, NIX and FUNDC1. These receptors also interact with LC3 via the LIR domain and target depolarized mitochondria for degradation. For mitophagy to occur, damaged mitochondria must be separated by fission. Healthy mitochondria are essential for cellular ATP production and the maintenance of cellular energy homeostasis. (E) The ribophagy receptor NUFIP1 mediates degradation of ribosomes (). (F) Protein aggregates are ubiquitinated and degraded by autophagy with the help of the autophagy receptors NBR1 and SQSTM1.)

Possible Homo sapiens genes, matched automatically to the figure's text: TSC2, TSC1, TFEB, PRKN, NUFIP1, TAX1BP1, NBR1, FUNDC1, BNIP3
